Glycodelin (gene PAEP, UniProt P09466, HMDBP02836, locus 9q34); also called GD, PAEG, PEG, PP14, Placental protein 14, Pregnancy-associated endometrial alpha-2 globulin, Progestagen-associated endometrial protein, Progesterone-associated endometrial protein

Organism: Homo sapiens
Type: enzyme
Location: Secreted
General function: Involved in transport
Specific function: This protein is, quantitatively, the main protein synthesized and secreted in the endometrium from mid-luteal phase of the menstrual cycle and during the first semester of pregnancy
Domains: Lipocalin (PF00061)

Associated metabolites:
Glycerol (PMID 17139284, 17016423, 10592235)

Gene Ontology:
Function: transporter activity; binding
Process: transport; establishment of localization

References:
PMID 15489334, PMID 15164053, PMID 17974005, PMID 3194393, PMID 2206398, PMID 2006183, PMID 3667877, PMID 3569148, PMID 11278680, PMID 7592613, PMID 8943270, PMID 9239694